EBF3: pathway-derived functional interactions
Reactome functional interaction network. Organism: Homo sapiens.

- EBF3 is acted on by [expression control] CTBP2, CTCF, EP300, NANOG, POU5F1, RAD21, TCF12.